Recon 2: Histidine metabolism
Organism: Homo sapiens
16 reactions and 23 genes.

- L-histidine -> Ammonium + Urocanate in the cytosol. histidase (EC 4.3.1.3), encoded by HAL. PMID 8530107.
- H2O + Urocanate -> 4-Imidazolone-5-propanoate in the cytosol. Urocanase (EC 4.2.1.49), encoded by UROC1.
- H2O + 4-Imidazolone-5-propanoate -> H+ + N-Formimidoyl-L-glutamate in the cytosol. Imidazolonepropionase (EC 3.5.2, 3.5.2.7), encoded by AMDHD1.
- H+ + 5,6,7,8-Tetrahydrofolate + N-Formimidoyl-L-glutamate -> L-glutamate(1-) + 5-Formiminotetrahydrofolate in the cytosol. Glutamate formimidoyltransferase (EC 2.1.2.5), encoded by (FTCD) or (FTCD). PMID 12815595.
- Reduced glutathione + Urocanate <-> S-[2-carboxy-1-(1H-imidazol-4-yl)ethyl]glutathione in the cytosol. RE3631, no gene assigned. PMID 11669511.
- H+ + L-histidine -> CO2 + histamium in the cytosol. histidine decarboxylase (EC 4.1.1.28), encoded by (DDC) or (HDC). PMID 14466899.
- H2O + O2 + histamium -> Hydrogen peroxide + Ammonium + imidazole-4-acetaldehyde in the cytosol. Histaminase (EC 1.4.3.6), encoded by (AOC1) or (AOC2) or (AOC2). PMID 10344773, 15035803, 8920635, 9653080.
- H2O + NAD+ + imidazole-4-acetaldehyde -> 2 H+ + NADH + imidazol-4-ylacetate in the cytosol. Imidazole acetaldeyde dehydrogenase (EC 1.2.1.3), encoded by (ALDH1A1) or (ALDH1A2) or (ALDH3A2) or (ALDH1A2) or (ALDH9A1) or (ALDH7A1) or (ALDH1A2). PMID 2071588. SAB 2 H's on RHS are there to balance--not certain. enzymatic assay shows substrate used by aldehyde dehydrogenase in human liver
- S-Adenosyl-L-methionine + histamium -> H+ + S-Adenosyl-L-homocysteine + N(tele)-methylhistaminium in the cytosol. S-Adenosyl-L-methionine:histamine N-tele-methyltransferase (EC 2.1.1.8), encoded by HNMT. PMID 7943261.
- H2O + O2 + N(tele)-methylhistaminium -> Hydrogen peroxide + Ammonium + 1-methylimidazole-4-acetaldehyde in the cytosol. N-Methylhistamine:oxygen oxidoreductase (deaminating) (EC 1.4.3.4), encoded by (AOC1) or (AOC2) or (AOC3) or (AOC2). PMID 12072962, 15035803, 8920635, 9653080.
- H2O + NAD+ + 1-methylimidazole-4-acetaldehyde -> 2 H+ + NADH + 3-Methylimidazoleacetic acid in the cytosol. 3-Methylimidazole acetaldehyde:NAD+ oxidoreductase (EC 1.2.1.5), encoded by (ALDH3A1) or (ALDH3B1) or (MAOB) or (ALDH3B2) or (ALDH1A3). PMID 10344773. SAB added 2 h to balance--not certain
- H2O + NAD+ + imidazole-4-acetaldehyde -> 2 H+ + NADH + imidazol-4-ylacetate in the mitochondrion. Imidazole acetaldeyde dehydrogenase (mito) (EC 1.5.1.12), encoded by (ALDH1B1) or (ALDH4A1) or (ALDH2) or (ALDH4A1). PMID 2071588. SAB 2 H's on RHS are there to balance--not certain. enzymatic assay shows substrate used by aldehyde dehydrogenase in human liver
- Acetyl-CoA + carnosine <-> H+ + CoA + acetylcarnosine in the cytosol. RE2081 (EC 2.3.1.88), no gene assigned. PMID 1127438, 11390029, 9916263.
- Acetyl-CoA + S-[2-carboxy-1-(1 H-imidazol-4-yl)ethyl]-L-cysteine -> H+ + CoA + N-acetyl-S-[2-carboxy-1-(1 H-imidazol-4-yl)ethyl]-L-cysteine in the cytosol. RE3629, no gene assigned. PMID 11669511, 8898873.
- H2O + N-acetyl-S-[2-carboxy-1-(1 H-imidazol-4-yl)ethyl]-L-cysteine <-> acetate + S-[2-carboxy-1-(1 H-imidazol-4-yl)ethyl]-L-cysteine in the cytosol. RE3630, no gene assigned. PMID 11669511, 8898873.
- H2O + S-[2-carboxy-1-(1 H-imidazol-4-yl)ethyl]-L-cysteine <-> Ammonium + S-[2-carboxy-1-(1H-imidazol-4-yl)ethyl]-3-thiolactate in the cytosol. RE3633, no gene assigned. PMID 11669511.

Genes: FTCD, HAL, DDC, HDC, AOC1, AOC2, ALDH1A1, ALDH1A2, ALDH3A2, ALDH9A1, ALDH7A1, ALDH1B1, ALDH4A1, ALDH2, AMDHD1, ALDH3A1, ALDH3B1, MAOB, ALDH3B2, ALDH1A3, AOC3, HNMT, UROC1